MNXR160091: Long O-antigen consisting of 25 repeat units group O:66 to lipopolysaccharide ligase

Reaction: Periplasmic lipopolysaccharide group O:66 with a long O antigen polysaccharide + undecaprenyl diphosphate = Periplasmic O antigen group O:66 polysaccharide with a long chain length (25 repeat units) + Core oligosaccharide lipid A
Not balanced or not checked.
Compounds:
- Periplasmic lipopolysaccharide group O:66 with a long O antigen polysaccharide (MNXM1092193; biggM:LPS66__L)
- undecaprenyl diphosphate (MNXM1364680; chebi:53042), C55H92O7P2, charge 0, SMILES CC(C)=CCCC(C)=CCCC(C)=CCCC(C)=CCCC(C)=CCCC(C)=CCCC(C)=CCCC(C)=CCCC(C)=CCCC(C)=CCCC(C)=CCOP(=O)(O)OP(=O)(O)O
- Periplasmic O antigen group O:66 polysaccharide with a long chain length (25 repeat units) (MNXM1092401; biggM:OA66__L)
- Core oligosaccharide lipid A (MNXM47647; biggM:colipa), C176H307N2O100P4, charge -7, SMILES CCCCCCCCCCCCCC(=O)OC(CCCCCCCCCCC)CC(=O)OC1C(NC(=O)CC(CCCCCCCCCCC)OC(=O)CCCCCCCCCCC)C(OCC2OC(OP(=O)([O-])O)C(NC(=O)CC(O)CCCCCCCCCCC)C(OC(=O)CC(O)CCCCCCCCCCC)C2O)OC(COC2(C(=O)[O-])CC(OC3(C(=O)[O-])CC(OC4(C(=O)[O-])CC(O)C(O)C(C(O)CO)O4)C(OC4OC(C)C(O)C(O)C4O)C(C(O)CO)O3)C(OC3OC(C(O)CO)C(OP(=O)([O-])O)C(OC4OC(C(O)COC5OC(C(O)CO)C(O)C(O)C5O)C(OP(=O)([O-])O)C(OC5OC(COC6OC(CO)C(O)C(O)C6O)C(O)C(OC6OC(CO)C(O)C(O)C6OC6OC(COC7OC(C(O)CO)C(O)C(O)C7O)C(O)C(O)C6O)C5O)C4O)C3O)C(C(O)CO)O2)C1OP(=O)([O-])O

The same reaction in each source database:
- BiGG OA66LL (Long O-antigen consisting of 25 repeat units group O:66 to lipopolysaccharide ligase): H+ + Undecaprenyl diphosphate + Periplasmic lipopolysaccharide group O:66 with a long O antigen polysaccharide = Core oligosaccharide lipid A + Periplasmic O antigen group O:66 polysaccharide with a long chain length (25 repeat units)
